Glycerophospholipid metabolism in Staphylococcus epidermidis (strain ATCC 35984 / DSM 28319 / BCRC 17069 / CCUG 31568 / BM 3577 / RP62A)

Class: Membrane lipid metabolism

Member: Glycerol-3-phosphate dehydrogenase [NAD(P)+], gene gpsA (SERP1042), UniProt Q5HP71, EC 1.1.1.94
  dihydroxyacetone phosphate + NADH + H(+) => sn-glycerol 3-phosphate + NAD(+) [RHEA:11092]
  dihydroxyacetone phosphate + NADPH + H(+) => sn-glycerol 3-phosphate + NADP(+) [RHEA:11096]
  Location: Cytoplasm
  Evidence for the pathway: by sequence model
Member: Heptaprenylglyceryl phosphate synthase, gene pcrB (SERP1444), UniProt Q5HN28, EC 2.5.1.n9
  sn-glycerol 1-phosphate + all-trans-heptaprenyl diphosphate = 3-heptaprenyl-sn-glycero-1-phosphate + diphosphate [RHEA:33495]
  Cofactors: Mg(2+)
  Evidence for the pathway: by sequence model
